biogenesis of lysosome-related organelles complex 1 subunit 3
KEGG ortholog K20186
Symbol: BLOC1S3

Pathways:
- Lysosome (map04142)

Genes in model organisms:
- Homo sapiens (human): BLOC1S3
- Mus musculus (house mouse): Bloc1s3
- Drosophila melanogaster (fruit fly): Blos3
- Rattus norvegicus (rat): Bloc1s3
- Danio rerio (zebrafish): bloc1s3
